Curated chemical-gene interactions, Comparative Toxicogenomics Database
Organism: Mus musculus

The compound results in increased expression of:
- Ifng, Il2, Il2ra, Tnf (PMID 20728597)

Interactions in context:
- the compound inhibits the reaction [Diethylnitrosamine results in decreased activity of CAT protein] (PMID 19107877)
- the compound inhibits the reaction [Diethylnitrosamine results in decreased expression of CAT mRNA] (PMID 19107877)
- the compound inhibits the reaction [Diethylnitrosamine results in decreased expression of GPX1 mRNA] (PMID 19107877)
- the compound inhibits the reaction [Diethylnitrosamine results in decreased expression of GSR mRNA] (PMID 19107877)
- the compound inhibits the reaction [Diethylnitrosamine results in decreased expression of SOD1 mRNA] (PMID 19107877)

Effects on cell and tissue processes:
- [Dextran Sulfate affects indole metabolic process] which results in decreased abundance of the compound, in Plasma (PMID 37385329)
- the compound results in increased positive regulation of CD4-positive, alpha-beta T cell activation, in CD4-Positive T-Lymphocytes (PMID 20728597)

Compound: indoleacetic acid (MeSH C030737)
